Ozone (part 16 of 32)
Mus musculus, Comparative Toxicogenomics Database, MeSH D010126

- [Air Pollutants results in increased abundance of Ozone] which results in increased expression of KCNB1 mRNA (PMID 34911549)
- [Air Pollutants results in increased abundance of Ozone] which results in decreased expression of KCND3 mRNA (PMID 34911549)
- [Air Pollutants results in increased abundance of Ozone] which results in decreased expression of KCNE3 mRNA (PMID 34911549)
- pyrazolanthrone promotes the reaction [Ozone results in increased expression of KCNE4 mRNA] (PMID 17460151)
- [Air Pollutants results in increased abundance of [Ozone co-treated with Soot]] which results in decreased expression of KCNF1 mRNA (PMID 34911549)
- [Air Pollutants results in increased abundance of Ozone] which results in decreased expression of KCNF1 mRNA (PMID 34911549)
- [Air Pollutants results in increased abundance of Ozone] which results in decreased expression of KCNIP4 mRNA (PMID 34911549)
- [Air Pollutants results in increased abundance of Ozone] which results in decreased expression of KCNJ5 mRNA (PMID 34911549)
- [Air Pollutants results in increased abundance of [Ozone co-treated with Soot]] which results in increased expression of KCNK1 mRNA (PMID 34911549)
- [Air Pollutants results in increased abundance of [Ozone co-treated with Soot]] which results in decreased expression of KCNK3 mRNA (PMID 34911549)
- [Air Pollutants results in increased abundance of Ozone] which results in decreased expression of KCNK3 mRNA (PMID 34911549)
- [Air Pollutants results in increased abundance of [Ozone co-treated with Soot]] which results in decreased expression of KCNK5 mRNA (PMID 34911549)
- [Air Pollutants results in increased abundance of Ozone] which results in decreased expression of KCNK5 mRNA (PMID 34911549)
- [Air Pollutants results in increased abundance of Ozone] which results in decreased expression of KCNMA1 mRNA (PMID 27106289)
- [Air Pollutants results in increased abundance of Ozone] which results in decreased expression of KCNMB4 mRNA (PMID 34911549)
- [Air Pollutants results in increased abundance of Ozone] which results in decreased expression of KCNN2 mRNA (PMID 27106289)
- [Air Pollutants results in increased abundance of [Ozone co-treated with Soot]] which results in increased expression of KCNN3 mRNA (PMID 34911549)
- [Air Pollutants results in increased abundance of Ozone] which results in increased expression of KCNN3 mRNA (PMID 34911549)
- [Air Pollutants results in increased abundance of Ozone] which results in decreased expression of KCNQ1OT1 mRNA (PMID 27106289)
- [Air Pollutants results in increased abundance of [Ozone co-treated with Soot]] which results in decreased expression of KCNQ4 mRNA (PMID 34911549)
- [Air Pollutants results in increased abundance of [Ozone co-treated with Soot]] which results in decreased expression of KCNQ5 mRNA (PMID 34911549)
- [Air Pollutants results in increased abundance of [Ozone co-treated with Soot]] which results in increased expression of KCTD1 mRNA (PMID 34911549)
- [Air Pollutants results in increased abundance of [Ozone co-treated with Soot]] which results in decreased expression of KCTD12B mRNA (PMID 34911549)
- [Air Pollutants results in increased abundance of Ozone] which results in increased expression of KCTD9 mRNA (PMID 34911549)
- [Air Pollutants results in increased abundance of Ozone] which results in increased expression of KDELR3 mRNA (PMID 34911549)
- [Air Pollutants results in increased abundance of [Ozone co-treated with Soot]] which results in decreased expression of KDM4B mRNA (PMID 34911549)
- [Air Pollutants results in increased abundance of [Ozone co-treated with Soot]] which results in decreased expression of KDM6B mRNA (PMID 34911549)
- [Air Pollutants results in increased abundance of [Ozone co-treated with Soot]] which results in decreased expression of KDR mRNA (PMID 34911549)
- [Air Pollutants results in increased abundance of [Ozone co-treated with Soot]] which results in increased expression of KHDRBS3 mRNA (PMID 34911549)
- [Air Pollutants results in increased abundance of [Ozone co-treated with Soot]] which results in increased expression of KIF11 mRNA (PMID 34911549)
- [Air Pollutants results in increased abundance of Ozone] which results in increased expression of KIF11 mRNA (PMID 27106289, 34911549)
- [NOTCH3 gene mutant form affects the susceptibility to Ozone] which results in increased expression of KIF11 mRNA (PMID 25658374)
- [Air Pollutants results in increased abundance of [Ozone co-treated with Soot]] which results in increased expression of KIF14 mRNA (PMID 34911549)
- [Air Pollutants results in increased abundance of Ozone] which results in increased expression of KIF14 mRNA (PMID 27106289, 34911549)
- [Air Pollutants results in increased abundance of [Ozone co-treated with Soot]] which results in increased expression of KIF15 mRNA (PMID 34911549)
- [Air Pollutants results in increased abundance of Ozone] which results in increased expression of KIF15 mRNA (PMID 34911549)
- [Air Pollutants results in increased abundance of [Ozone co-treated with Soot]] which results in increased expression of KIF18A mRNA (PMID 34911549)
- [Air Pollutants results in increased abundance of Ozone] which results in increased expression of KIF18A mRNA (PMID 34911549)
- [Air Pollutants results in increased abundance of [Ozone co-treated with Soot]] which results in increased expression of KIF18B mRNA (PMID 34911549)
- [Air Pollutants results in increased abundance of Ozone] which results in increased expression of KIF18B mRNA (PMID 27106289, 34911549)
- [Air Pollutants results in increased abundance of [Ozone co-treated with Soot]] which results in increased expression of KIF20A mRNA (PMID 34911549)
- [Air Pollutants results in increased abundance of Ozone] which results in increased expression of KIF20A mRNA (PMID 27106289, 34911549)
- [NOTCH3 gene mutant form affects the susceptibility to Ozone] which results in increased expression of KIF20A mRNA (PMID 25658374)
- [Air Pollutants results in increased abundance of Ozone] which results in increased expression of KIF20B mRNA (PMID 27106289)
- [NOTCH3 gene mutant form affects the susceptibility to Ozone] which results in increased expression of KIF20B mRNA (PMID 25658374)
- [Air Pollutants results in increased abundance of Ozone] which results in decreased expression of KIF21A mRNA (PMID 27106289)
- [Air Pollutants results in increased abundance of [Ozone co-treated with Soot]] which results in decreased expression of KIF21B mRNA (PMID 34911549)
- [Air Pollutants results in increased abundance of [Ozone co-treated with Soot]] which results in increased expression of KIF22 mRNA (PMID 34911549)
- [Air Pollutants results in increased abundance of Ozone] which results in increased expression of KIF22 mRNA (PMID 24381131, 27106289, 34911549)
- [NOTCH3 gene mutant form affects the susceptibility to Ozone] which affects the expression of KIF22 mRNA (PMID 25658374)
- TTPA protein affects the reaction [Ozone results in increased expression of KIF22 mRNA] (PMID 19555225)
- [Air Pollutants results in increased abundance of [Ozone co-treated with Soot]] which results in increased expression of KIF23 mRNA (PMID 34911549)
- [Air Pollutants results in increased abundance of Ozone] which results in increased expression of KIF23 mRNA (PMID 27106289, 34911549)
- [NOTCH3 gene mutant form affects the susceptibility to Ozone] which affects the expression of KIF23 mRNA (PMID 25658374)
- TTPA protein affects the reaction [Ozone results in increased expression of KIF23 mRNA] (PMID 19555225)
- [Air Pollutants results in increased abundance of [Ozone co-treated with Soot]] which results in increased expression of KIF24 mRNA (PMID 34911549)
- [Air Pollutants results in increased abundance of Ozone] which results in increased expression of KIF24 mRNA (PMID 34911549)
- [Air Pollutants results in increased abundance of [Ozone co-treated with Soot]] which results in decreased expression of KIF26A mRNA (PMID 34911549)
- [Air Pollutants results in increased abundance of Ozone] which results in decreased expression of KIF26B mRNA (PMID 27106289)
- [Air Pollutants results in increased abundance of [Ozone co-treated with Soot]] which results in decreased expression of KIF27 mRNA (PMID 34911549)
- [Air Pollutants results in increased abundance of [Ozone co-treated with Soot]] which results in increased expression of KIF2C mRNA (PMID 34911549)
- [Air Pollutants results in increased abundance of Ozone] which results in increased expression of KIF2C mRNA (PMID 27106289, 34911549)
- [Air Pollutants results in increased abundance of [Ozone co-treated with Soot]] which results in decreased expression of KIF3C mRNA (PMID 34911549)
- [Air Pollutants results in increased abundance of [Ozone co-treated with Soot]] which results in increased expression of KIF4 mRNA (PMID 34911549)
- [Air Pollutants results in increased abundance of Ozone] which results in increased expression of KIF4 mRNA (PMID 27106289, 34911549)
- [Air Pollutants results in increased abundance of [Ozone co-treated with Soot]] which results in increased expression of KIFC1 mRNA (PMID 34911549)
- [Air Pollutants results in increased abundance of Ozone] which results in increased expression of KIFC1 mRNA (PMID 27106289, 34911549)
- [NOTCH3 gene mutant form affects the susceptibility to Ozone] which affects the expression of KIFC1 mRNA (PMID 25658374)
- [Air Pollutants results in increased abundance of Ozone] which results in decreased expression of KIFC2 mRNA (PMID 27106289)
- [Air Pollutants results in increased abundance of [Ozone co-treated with Soot]] which results in increased expression of KIFC5B mRNA (PMID 34911549)
- [Air Pollutants results in increased abundance of Ozone] which results in increased expression of KIFC5B mRNA (PMID 27106289)
- [NOTCH3 gene mutant form affects the susceptibility to Ozone] which affects the expression of KIFC5B mRNA (PMID 25658374)
- [Air Pollutants results in increased abundance of Ozone] which results in increased expression of KIR3DL1 mRNA (PMID 27106289)
- [MBL1 co-treated with MBL2] promotes the reaction [[Air Pollutants results in increased abundance of Ozone] which results in increased expression of KIR3DL2 mRNA] (PMID 27106289)
- [Air Pollutants results in increased abundance of Ozone] which results in decreased expression of KISS1 mRNA (PMID 27106289)
- [Air Pollutants results in increased abundance of [Ozone co-treated with Soot]] which results in decreased expression of KIT mRNA (PMID 34911549)
- [Air Pollutants results in increased abundance of [Ozone co-treated with Soot]] which results in decreased expression of KITL mRNA (PMID 34911549)
- [Air Pollutants results in increased abundance of [Ozone co-treated with Soot]] which results in decreased expression of KLC1 mRNA (PMID 34911549)
- [Air Pollutants results in increased abundance of Ozone] which results in decreased expression of KLC1 mRNA (PMID 34911549)
- [Air Pollutants results in increased abundance of [Ozone co-treated with Soot]] which results in decreased expression of KLF11 mRNA (PMID 34911549)
- [Air Pollutants results in increased abundance of Ozone] which results in decreased expression of KLF11 mRNA (PMID 34911549)
- [Air Pollutants results in increased abundance of [Ozone co-treated with Soot]] which results in decreased expression of KLF13 mRNA (PMID 34911549)
- [Air Pollutants results in increased abundance of [Ozone co-treated with Soot]] which results in decreased expression of KLF15 mRNA (PMID 34911549)
- [Air Pollutants results in increased abundance of Ozone] which results in decreased expression of KLF15 mRNA (PMID 27106289, 34911549)
- [Air Pollutants results in increased abundance of [Ozone co-treated with Soot]] which results in decreased expression of KLF2 mRNA (PMID 34911549)
- [Air Pollutants results in increased abundance of Ozone] which results in decreased expression of KLF2 mRNA (PMID 27106289, 34911549)
- [Air Pollutants results in increased abundance of [Ozone co-treated with Soot]] which results in decreased expression of KLF4 mRNA (PMID 34911549)
- [Air Pollutants results in increased abundance of Ozone] which results in decreased expression of KLF4 mRNA (PMID 34911549)
- pyrazolanthrone inhibits the reaction [Ozone results in increased expression of KLF5 mRNA] (PMID 17460151)
- [Air Pollutants results in increased abundance of Ozone] which results in decreased expression of KLF6 mRNA (PMID 34911549)
- [Air Pollutants results in increased abundance of [Ozone co-treated with Soot]] which results in decreased expression of KLF7 mRNA (PMID 34911549)
- [Air Pollutants results in increased abundance of Ozone] which results in decreased expression of KLF7 mRNA (PMID 34911549)
- [Air Pollutants results in increased abundance of [Ozone co-treated with Soot]] which results in decreased expression of KLF9 mRNA (PMID 34911549)
- [Air Pollutants results in increased abundance of Ozone] which results in decreased expression of KLF9 mRNA (PMID 34911549)
- [Air Pollutants results in increased abundance of [Ozone co-treated with Soot]] which results in increased expression of KLHDC8A mRNA (PMID 34911549)
- [Air Pollutants results in increased abundance of [Ozone co-treated with Soot]] which results in increased expression of KLHDC9 mRNA (PMID 34911549)
- [Air Pollutants results in increased abundance of Ozone] which results in increased expression of KLHDC9 mRNA (PMID 34911549)
- [Air Pollutants results in increased abundance of [Ozone co-treated with Soot]] which results in decreased expression of KLHL18 mRNA (PMID 34911549)
- pyrazolanthrone inhibits the reaction [Ozone results in increased expression of KLHL2 mRNA] (PMID 17460151)
- [Air Pollutants results in increased abundance of [Ozone co-treated with Soot]] which results in decreased expression of KLHL26 mRNA (PMID 34911549)
- [Air Pollutants results in increased abundance of [Ozone co-treated with Soot]] which results in decreased expression of KLHL36 mRNA (PMID 34911549)
- [Air Pollutants results in increased abundance of [Ozone co-treated with Soot]] which results in decreased expression of KLHL6 mRNA (PMID 34911549)
- [Air Pollutants results in increased abundance of [Ozone co-treated with Soot]] which results in increased expression of KLK10 mRNA (PMID 34911549)
- [Air Pollutants results in increased abundance of Ozone] which results in increased expression of KLK10 mRNA (PMID 34911549)
- [Air Pollutants results in increased abundance of [Ozone co-treated with Soot]] which results in increased expression of KLK13 mRNA (PMID 34911549)
- [Air Pollutants results in increased abundance of Ozone] which results in increased expression of KLK13 mRNA (PMID 34911549)
- [Air Pollutants results in increased abundance of [Ozone co-treated with Soot]] which results in decreased expression of KLRA13-PS mRNA (PMID 34911549)
- [Air Pollutants results in increased abundance of Ozone] which results in decreased expression of KLRA23 mRNA (PMID 27106289)
- [Air Pollutants results in increased abundance of [Ozone co-treated with Soot]] which results in decreased expression of KLRA4 mRNA (PMID 34911549)
- [Air Pollutants results in increased abundance of [Ozone co-treated with Soot]] which results in decreased expression of KLRA8 mRNA (PMID 34911549)
- [Air Pollutants results in increased abundance of [Ozone co-treated with Soot]] which results in decreased expression of KLRB1C mRNA (PMID 34911549)
- [Air Pollutants results in increased abundance of Ozone] which results in decreased expression of KLRB1C mRNA (PMID 27106289)
- [Air Pollutants results in increased abundance of [Ozone co-treated with Soot]] which results in decreased expression of KLRC2 mRNA (PMID 34911549)
- [Air Pollutants results in increased abundance of Ozone] which results in decreased expression of KLRC2 mRNA (PMID 34911549)
- [Air Pollutants results in increased abundance of [Ozone co-treated with Soot]] which results in decreased expression of KLRD1 mRNA (PMID 34911549)
- [Air Pollutants results in increased abundance of Ozone] which results in decreased expression of KLRD1 mRNA (PMID 34911549)
- [Air Pollutants results in increased abundance of [Ozone co-treated with Soot]] which results in decreased expression of KLRI2 mRNA (PMID 34911549)
- [Air Pollutants results in increased abundance of [Ozone co-treated with Soot]] which results in decreased expression of KLRK1 mRNA (PMID 34911549)
- [Air Pollutants results in increased abundance of Ozone] which results in decreased expression of KLRK1 mRNA (PMID 34911549)
- [Air Pollutants results in increased abundance of [Ozone co-treated with Soot]] which results in decreased expression of KMO mRNA (PMID 34911549)
- [Air Pollutants results in increased abundance of Ozone] which results in decreased expression of KMT2A mRNA (PMID 34911549)
- [Air Pollutants results in increased abundance of [Ozone co-treated with Soot]] which results in decreased expression of KMT2C mRNA (PMID 34911549)
- [Air Pollutants results in increased abundance of Ozone] which results in decreased expression of KMT2C mRNA (PMID 34911549)
- [Air Pollutants results in increased abundance of [Ozone co-treated with Soot]] which results in decreased expression of KMT2D mRNA (PMID 34911549)
- [Air Pollutants results in increased abundance of [Ozone co-treated with Soot]] which results in increased expression of KNG2 mRNA (PMID 34911549)
- [Air Pollutants results in increased abundance of Ozone] which results in increased expression of KNG2 mRNA (PMID 34911549)
- [Air Pollutants results in increased abundance of [Ozone co-treated with Soot]] which results in increased expression of KNL1 mRNA (PMID 34911549)
- [Air Pollutants results in increased abundance of Ozone] which results in increased expression of KNL1 mRNA (PMID 34911549)
- [Air Pollutants results in increased abundance of [Ozone co-treated with Soot]] which results in increased expression of KNOP1 mRNA (PMID 34911549)
- [Air Pollutants results in increased abundance of [Ozone co-treated with Soot]] which results in increased expression of KNSTRN mRNA (PMID 34911549)
- [Air Pollutants results in increased abundance of Ozone] which results in increased expression of KNSTRN mRNA (PMID 34911549)
- [Air Pollutants results in increased abundance of [Ozone co-treated with Soot]] which results in increased expression of KNTC1 mRNA (PMID 34911549)
- [Air Pollutants results in increased abundance of Ozone] which results in increased expression of KNTC1 mRNA (PMID 34911549)
- [NOTCH3 gene mutant form affects the susceptibility to Ozone] which affects the expression of KNTC1 mRNA (PMID 25658374)
- [Air Pollutants results in increased abundance of [Ozone co-treated with Soot]] which results in increased expression of KPNA2 mRNA (PMID 34911549)
- [Air Pollutants results in increased abundance of Ozone] which results in increased expression of KPNA2 mRNA (PMID 34911549)
- TTPA protein affects the reaction [Ozone results in increased expression of KPNA2 mRNA] (PMID 19555225)
- [Air Pollutants results in increased abundance of [Ozone co-treated with Soot]] which results in increased expression of KPNA3 mRNA (PMID 34911549)
- [Air Pollutants results in increased abundance of Ozone] which results in increased expression of KPNA3 mRNA (PMID 34911549)
- [Air Pollutants results in increased abundance of Ozone] which results in decreased expression of KRI1 mRNA (PMID 34911549)
- [Air Pollutants results in increased abundance of [Ozone co-treated with Soot]] which results in increased expression of KRT15 mRNA (PMID 34911549)
- [Air Pollutants results in increased abundance of [Ozone co-treated with Soot]] which results in increased expression of KRT18 mRNA (PMID 34911549)
- [Air Pollutants results in increased abundance of Ozone] which results in increased expression of KRT18 mRNA (PMID 34911549)
- [Air Pollutants results in increased abundance of [Ozone co-treated with Soot]] which results in increased expression of KRT19 mRNA (PMID 34911549)
- [Air Pollutants results in increased abundance of Ozone] which results in increased expression of KRT19 mRNA (PMID 34911549)
- [NOTCH3 gene mutant form affects the susceptibility to Ozone] which results in increased expression of KRT19 mRNA (PMID 25658374)
- [Air Pollutants results in increased abundance of [Ozone co-treated with Soot]] which results in decreased expression of KRT23 mRNA (PMID 34911549)
- [Air Pollutants results in increased abundance of Ozone] which results in decreased expression of KRT23 mRNA (PMID 34911549)
- [Air Pollutants results in increased abundance of [Ozone co-treated with Soot]] which results in increased expression of KRT4 mRNA (PMID 34911549)
- [Air Pollutants results in increased abundance of Ozone] which results in increased expression of KRT4 mRNA (PMID 34911549)
- [Air Pollutants results in increased abundance of Ozone] which results in decreased expression of KRT6B mRNA (PMID 27106289)
- [Air Pollutants results in increased abundance of [Ozone co-treated with Soot]] which results in increased expression of KRT7 mRNA (PMID 34911549)
- [Air Pollutants results in increased abundance of Ozone] which results in increased expression of KRT78 mRNA (PMID 27106289)
- [Air Pollutants results in increased abundance of [Ozone co-treated with Soot]] which results in increased expression of KRT8 mRNA (PMID 34911549)
- [Air Pollutants results in increased abundance of Ozone] which results in increased expression of KRT8 mRNA (PMID 34911549)
- [Air Pollutants results in increased abundance of [Ozone co-treated with Soot]] which results in increased expression of KRT87 mRNA (PMID 34911549)
- [Air Pollutants results in increased abundance of [Ozone co-treated with Soot]] which results in increased expression of KRTAP17-1 mRNA (PMID 34911549)
- [Air Pollutants results in increased abundance of Ozone] which results in increased expression of KRTAP17-1 mRNA (PMID 34911549)
- [Air Pollutants results in increased abundance of [Ozone co-treated with Soot]] which results in decreased expression of KSR1 mRNA (PMID 34911549)
- [Air Pollutants results in increased abundance of [Ozone co-treated with Soot]] which results in increased expression of KYNU mRNA (PMID 34911549)
- [Air Pollutants results in increased abundance of Ozone] which results in increased expression of KYNU mRNA (PMID 34911549)
- [Air Pollutants results in increased abundance of Ozone] which results in increased expression of L2HGDH mRNA (PMID 34911549)
- [Air Pollutants results in increased abundance of Ozone] which results in increased expression of LACC1 mRNA (PMID 34911549)
- [Air Pollutants results in increased abundance of [Ozone co-treated with Soot]] which results in increased expression of LACTB mRNA (PMID 34911549)
- [Air Pollutants results in increased abundance of [Ozone co-treated with Soot]] which results in increased expression of LAD1 mRNA (PMID 34911549)
- [Air Pollutants results in increased abundance of [Ozone co-treated with Soot]] which results in increased expression of LAGE3 mRNA (PMID 34911549)
- [Air Pollutants results in increased abundance of [Ozone co-treated with Soot]] which results in increased expression of LAMA1 mRNA (PMID 34911549)
- [Air Pollutants results in increased abundance of Ozone] which results in increased expression of LAMA1 mRNA (PMID 34911549)
- [Air Pollutants results in increased abundance of [Ozone co-treated with Soot]] which results in decreased expression of LAMB1 mRNA (PMID 34911549)
- [Air Pollutants results in increased abundance of [Ozone co-treated with Soot]] which results in increased expression of LAMB3 mRNA (PMID 34911549)
- [Air Pollutants results in increased abundance of Ozone] which results in increased expression of LAMB3 mRNA (PMID 34911549)
- [Air Pollutants results in increased abundance of [Ozone co-treated with Soot]] which results in increased expression of LAMC2 mRNA (PMID 34911549)
- [Air Pollutants results in increased abundance of Ozone] which results in increased expression of LAMC2 mRNA (PMID 34911549)
- [Air Pollutants results in increased abundance of [Ozone co-treated with Soot]] which results in decreased expression of LAMC3 mRNA (PMID 34911549)
- [Air Pollutants results in increased abundance of Ozone] which results in increased expression of LAMC3 mRNA (PMID 34911549)
- [Air Pollutants results in increased abundance of [Ozone co-treated with Soot]] which results in increased expression of LAP3 mRNA (PMID 34911549)
- [Air Pollutants results in increased abundance of Ozone] which results in increased expression of LAP3 mRNA (PMID 34911549)
- [Air Pollutants results in increased abundance of [Ozone co-treated with Soot]] which results in decreased expression of LAPTM5 mRNA (PMID 34911549)
- [Air Pollutants results in increased abundance of [Ozone co-treated with Soot]] which results in increased expression of LARP1B mRNA (PMID 34911549)
- [Air Pollutants results in increased abundance of [Ozone co-treated with Soot]] which results in increased expression of LARP7 mRNA (PMID 34911549)
- [Air Pollutants results in increased abundance of [Ozone co-treated with Soot]] which results in decreased expression of LAT mRNA (PMID 34911549)
- [Air Pollutants results in increased abundance of [Ozone co-treated with Soot]] which results in decreased expression of LAT2 mRNA (PMID 34911549)
- [Air Pollutants results in increased abundance of [Ozone co-treated with Soot]] which results in decreased expression of LATS2 mRNA (PMID 34911549)
- [Air Pollutants results in increased abundance of [Ozone co-treated with Soot]] which results in decreased expression of LAX1 mRNA (PMID 34911549)
- [Air Pollutants results in increased abundance of Ozone] which results in decreased expression of LAX1 mRNA (PMID 34911549)
- [Air Pollutants results in increased abundance of [Ozone co-treated with Soot]] which results in decreased expression of LAYN mRNA (PMID 34911549)
- [Air Pollutants results in increased abundance of [Ozone co-treated with Soot]] which results in increased expression of LBHD1 mRNA (PMID 34911549)
- [Air Pollutants results in increased abundance of Ozone] which results in increased expression of LCA5 mRNA (PMID 34911549)
- [Air Pollutants results in increased abundance of Ozone] which results in decreased expression of LCE1A1 mRNA (PMID 27106289)
- [Air Pollutants results in increased abundance of [Ozone co-treated with Soot]] which results in decreased expression of LCK mRNA (PMID 34911549)
- [Air Pollutants results in increased abundance of Ozone] which results in decreased expression of LCK mRNA (PMID 34911549)
- [Air Pollutants results in increased abundance of Ozone] which results in increased expression of LCLAT1 mRNA (PMID 34911549)
- [Air Pollutants results in increased abundance of [Ozone co-treated with Soot]] which results in increased expression of LCN2 mRNA (PMID 34911549)
- [Air Pollutants results in increased abundance of Ozone] which results in increased expression of LCN2 mRNA (PMID 27106289, 34911549)
- [NOTCH3 gene mutant form affects the susceptibility to Ozone] which results in increased expression of LCN2 mRNA (PMID 25658374)
- Ozone results in increased expression of and results in increased secretion of LCN2 protein (PMID 28381600)
- TTPA protein affects the reaction [Ozone results in increased expression of LCN2 mRNA] (PMID 19555225)
- [Air Pollutants results in increased abundance of Ozone] which results in decreased expression of LCN6 mRNA (PMID 27106289)
- [Air Pollutants results in increased abundance of [Ozone co-treated with Soot]] which results in decreased expression of LCP2 mRNA (PMID 34911549)
- [Air Pollutants results in increased abundance of [Ozone co-treated with Soot]] which results in decreased expression of LDB1 mRNA (PMID 34911549)
- [Air Pollutants results in increased abundance of Ozone] which results in decreased expression of LDB1 mRNA (PMID 34911549)
- [Air Pollutants results in increased abundance of Ozone] which results in decreased expression of LDB3 mRNA (PMID 34911549)
- [Air Pollutants results in increased abundance of [Ozone co-treated with Soot]] which results in increased expression of LDHA mRNA (PMID 34911549)
- [Air Pollutants results in increased abundance of [Ozone co-treated with Soot]] which results in decreased expression of LDLRAP1 mRNA (PMID 34911549)
- [Air Pollutants results in increased abundance of [Ozone co-treated with Soot]] which results in decreased expression of LEF1 mRNA (PMID 34911549)
- [Air Pollutants results in increased abundance of Ozone] which results in decreased expression of LEF1 mRNA (PMID 34911549)
- [Air Pollutants results in increased abundance of [Ozone co-treated with Soot]] which results in decreased expression of LEFTY1 mRNA (PMID 34911549)
- [Air Pollutants results in increased abundance of Ozone] which results in decreased expression of LEFTY2 mRNA (PMID 27106289)
- [Air Pollutants results in increased abundance of [Ozone co-treated with Soot]] which results in decreased expression of LENG8 mRNA (PMID 34911549)
- LEP gene mutant form results in increased susceptibility to Ozone (PMID 12794034, 16002559, 27472835)
- [LEP gene mutant form results in increased susceptibility to Ozone] which results in increased expression of LIF protein (PMID 27472835)
- LEP protein results in increased susceptibility to Ozone (PMID 12794034)
- [Air Pollutants results in increased abundance of [Ozone co-treated with Soot]] which results in decreased expression of LEPR mRNA (PMID 34911549)
- [Air Pollutants results in increased abundance of Ozone] which results in decreased expression of LEPR mRNA (PMID 27106289)
- LEPR gene mutant form results in increased susceptibility to Ozone (PMID 16373670)
- [Air Pollutants results in increased abundance of [Ozone co-treated with Soot]] which results in increased expression of LGALS1 mRNA (PMID 34911549)
- [Air Pollutants results in increased abundance of Ozone] which results in decreased expression of LGALS2 mRNA (PMID 27106289)
